Automatic matches of the figure's words to Homo sapiens gene names (unchecked): GRB2, RHEB, TSC2, RHOA, SGK3, AMIGO2

Caption: The non-canonical manners of PDK1 activation pathways in BC. Firstly, AMIGO2 interacted with PDK1 by directly binding with PH domain to govern BC cell survival and angiogenesis via activating the AKT pathway. Secondly, PDK1 was proven to be a cytoplasmic–nuclear shuttling protein stimulated by IGF-1 or PTEN loss in the form of mPDK1Δ382–391. Moreover, nuclear PDK1 colocalizing with AKT, which inhibited FOXO3, a transcriptional activity with nuclear localization, was further proved to not only strengthen nuclear pAKT expression and downregulate the transcription of p27 Kip1 in FOXO3α-dependent pattern but also enhance cell growth and proliferation of BC cells. In terms of the latter, activated IGF-1 R/PDK1 signaling was described to reinforce the MCF-7 cells’ growth in nude rats stimulated by light at night, which could be blocked by depleting PDK1. In addition, PDK1 was involved in modulating ROCK1 to impair the cortical actin organization and cell motility of MTLn3 cells, in which PDK1 depletion was responsible for the competitive binding of RhoE to ROCK1. Furthermore, activated PDK1 was described to not only facilitate KRAS/PIK3 CA comutation-driven carcinogenesis in MCF10 A cells or MYC-driven oncogenic transformation of immortalized human mammary epithelial cells via PDK1/PLK1/MYC signaling, but also promote HRG/ERBB2-induced enhanced transformation of BC cells via AKT/TSC2/mTOR. Noteworthily, PDK1 was reported to regulate EGF-induced PLCγ1 Tyr783 phosphorylation of MDA-MB-231 cells, which was referred to as PDK1-dependent PLCγ1 activation, and the interaction PDK1–PLCγ1 played an important role in cancer cell invasion. Interestingly, the PDK1–SGK1 axis was not only shown to overcome AKT inhibition by activating mTORC1 via directly phosphorylating TSC2 in PI3 Kα inhibitor-resistant BC cells, but was also involved in tamoxifen resistance of MCF-7 cells induced by TCRP1. Finally, miR-181 c was observed to negatively regulate targetable PDK1 in BC cells via suppressing cofilin phosphorylation, resulting in the disruption of the blood–brain barrier; however, another study reported that PDK1 was involved in promoting glucose metabolism via PIK3 R1-PDK1/AKT-FOXO3, a pathway regulated by miR-155.
Paper: The Landscape of PDK1 in Breast Cancer. Na Wang, et al. Cancers (Basel). 2022 Feb;14(3):811. PMC8834120, F4
Pathway figure: Landscape of PDK1 in Breast Cancer
